cis-Prenyl-tRNA (cpd15171) in ModelSEED biochemistry

formula C25H34N5O20P3R2, charge -4, mass 0.0

Synonyms: tRNA containing N6-(cis-hydroxy)isopentenyladenosine

KEGG C16467

Formed in:
- tRNA containing 6-isopentenyladenosine <=> cis-Prenyl-tRNA (rxn07866)
Consumed in:
- cis-Prenyl-tRNA <=> cis-Zeatin riboside monophosphate (rxn07867)